TPM1-AS (Homo sapiens): relations recorded in Comparative Toxicogenomics Database

TPM1-AS is affected by aristolochic acid A [PMID 33212167]; sodium arsenite [PMID 34032870].